MNXR185094: reaction in the MetaNetX namespace

Reaction: 2 acetyl-CoA = CoA
Not balanced or not checked.

The same reaction in each source database:
- ModelSEED rxn43338: 2 Acetyl-CoA = CoA
